MNXR147256: L-Ornithine:2-oxo-acid aminotransferase

Reaction: L-glutamate 5-semialdehyde (MNXM1093051) + an L-alpha-amino acid (MNXM381) = 2-Oxo acid (MNXM730326) + L-ornithine (MNXM741175)
Not balanced or not checked.
EC numbers: 2.6.1.13 (ornithine aminotransferase)

The same reaction in each source database:
- ModelSEED rxn05981 (L-Ornithine:2-oxo-acid aminotransferase; R01343): Ornithine + 2-Oxo acid = L-Glutamate5-semialdehyde + L-Amino acid
